Hippo Pathway in Regulating Drug Resistance of Glioblastoma
Hippo Pathway in Regulating Drug Resistance of Glioblastoma. Giacomo Casati, et al. Int J Mol Sci. 2021 Dec;22(24):13431. PMC8705144, F2

Summary of principals molecular mechanisms involved in glioblastoma genesis; all pathways described activate Hippo pathway promoting the chemoresistance and tumorigenesis. Created with Biorender.com.
